Organism: Bos taurus
Source: iPTMnet
Note: the organism is that of the substrates

Substrates (phosphorylation sites) (1):
- TNNI3 (troponin I3, cardiac type): S24 (RLIMS-P); S25  (RLIMS-P); PMID 2373082

Enzyme: PRKCA
